Schattler2016 - Dynamical properties of a minimally parameterized mathematical model for metronomic chemotherapy (BioModels MODEL2002030001)

A minimally parameterized mathematical model for low-dose metronomic chemotherapy is formulated that takes into account angiogenic signaling between the tumor and its vasculature and tumor inhibiting effects of tumor-immune system interactions. The dynamical equations combine a model for tumor development under angiogenic signaling formulated by Hahnfeldt et al. with a model for tumor-immune system interactions by Stepanova. The dynamical properties of the model are analyzed. Depending on the parameter values, the system encompasses a variety of medically realistic scenarios that range from cases when (i) low-dose metronomic chemotherapy is able to eradicate the tumor (all trajectories converge to a tumor-free equilibrium point) to situations when (ii) tumor dormancy is induced (a unique, globally asymp- totically stable benign equilibrium point exists) to (iii) multi-stable situations that have both persistent benign and malignant behaviors separated by the stable manifold of an unstable equilibrium point and finally to (iv) situations when tumor growth can- not be overcome by low-dose metronomic chemotherapy. The model forms a basis for a more general study of chemotherapy when the main components of a tumor’s microenvironment are taken into account
Publication: Dynamical properties of a minimally parameterized mathematical model for metronomic chemotherapy. | Schättler H, Ledzewicz U, Amini B | Journal of mathematical biology , 4/ 2016 , Volume 72 , Issue 5 , pages: 1255-1280 , PubMed ID: 26089097 | Department of Electrical and Systems Engineering, Washington University, St. Louis, MO, 63130, USA. | A minimally parameterized mathematical model for low-dose metronomic chemotherapy is formulated that takes into account angiogenic signaling between the tumor and its vasculature and tumor inhibiting effects of tumor-immune system interactions. The dynamical equations combine a model for tumor development under angiogenic signaling formulated by Hahnfeldt et al. with a model for tumor-immune system interactions by Stepanova. The dynamical properties of the model are analyzed. Depending on the parameter values, the system encompasses a variety of medically realistic scenarios that range from cases when (i) low-dose metronomic chemotherapy is able to eradicate the tumor (all trajectories converge to a tumor-free equilibrium point) to situations when (ii) tumor dormancy is induced (a unique, globally asymptotically stable benign equilibrium point exists) to (iii) multi-stable situations that have both persistent benign and malignant behaviors separated by the stable manifold of an unstable equilibrium point and finally to (iv) situations when tumor growth cannot be overcome by low-dose metronomic chemotherapy. The model forms a basis for a more general study of chemotherapy when the main components of a tumor's microenvironment are taken into account.

Format: SBML (L2V4)

Annotations: isDescribedBy (1 statement); PubMed 26089097; hasTaxon (1 statement); Taxonomy Homo sapiens; hasProperty (1 statement); Mathematical Modelling Ontology Ordinary differential equation model